EC 3.2.2.27: uracil-DNA glycosylase

Reaction catalysed:
- Hydrolyzes single-stranded DNA or mismatched double-stranded DNA and polynucleotides, releasing free uracil
Other names: uracil DNA glycohydrolase; uracil-DNA N-glycosylase
Comments:
- Uracil-DNA glycosylases are widespread enzymes that are found in all living organisms.
- Uracil-DNA glycosylase (EC 3.2.2.27) and double-stranded uracil-DNA glycosylase (EC 3.2.2.28) form a central part of the DNA-repair machinery since they initiate the DNA base-excision repair pathway by hydrolyzing the N-glycosidic bond between uracil and the deoxyribose sugar thereby catalyzing the removal of mis-incorporated uracil from DNA.
Class: Hydrolases (EC 3.-.-.-) > Glycosylases (EC 3.2.-.-) > Hydrolyzing N-glycosyl compounds (EC 3.2.2.-)
Cofactors recorded on its proteins: Ca(2+) (2)

Swiss-Prot proteins (430 in 421 organisms):
- Acinetobacter baumannii (strain AB0057): ung (B7I526)
- Acinetobacter baumannii (strain AB307-0294): ung (B7H3L4)
- Acinetobacter baumannii (strain ACICU): ung (B2HZE0)
- Acinetobacter baumannii (strain ATCC 17978 / DSM 105126 / CIP 53.77 / LMG 1025 / NCDC KC755 / 5377): ung (A3M500)
- Acinetobacter baumannii (strain AYE): ung (B0VD25)
- Acinetobacter baumannii (strain SDF): ung (B0VMZ7)
- Acinetobacter baylyi (strain ATCC 33305 / BD413 / ADP1): ung (Q6F9Y2)
- Actinobacillus pleuropneumoniae serotype 3 (strain JL03): ung (B0BTB4)
- Actinobacillus pleuropneumoniae serotype 5b (strain L20): ung (A3MZ80)
- Actinobacillus pleuropneumoniae serotype 7 (strain AP76): ung (B3H0M4)
- Actinobacillus succinogenes (strain ATCC 55618 / DSM 22257 / CCUG 43843 / 130Z): ung (A6VLV4)
- Aeromonas hydrophila subsp. hydrophila (strain ATCC 7966 / DSM 30187 / BCRC 13018 / CCUG 14551 / JCM 1027 / KCTC 2358 / NCIMB 9240 / NCTC 8049): ung (A0KMZ1)
- Aeromonas salmonicida (strain A449): ung (A4SK71)
- Agathobacter rectalis (strain ATCC 33656 / DSM 3377 / JCM 17463 / KCTC 5835 / VPI 0990) (Eubacterium rectale): ung (C4Z8Z2)
- Agrobacterium fabrum (strain C58 / ATCC 33970) (Agrobacterium tumefaciens (strain C58)): ung (Q8UCM8)
- Albidiferax ferrireducens (strain ATCC BAA-621 / DSM 15236 / T118) (Rhodoferax ferrireducens): ung (Q21SE9)
- Alcelaphine herpesvirus 1 (strain C500) (AlHV-1) (Malignant catarrhal fever virus): 46 (O36395)
- Aliarcobacter butzleri (strain RM4018) (Arcobacter butzleri): ung (A8EWN8)
- Aliivibrio fischeri (strain ATCC 700601 / ES114) (Vibrio fischeri): ung (Q5E2Y8)
- Aliivibrio fischeri (strain MJ11) (Vibrio fischeri): ung (B5FAJ7)
- Aliivibrio salmonicida (strain LFI1238) (Vibrio salmonicida (strain LFI1238)): ung (B6EKY3)
- Alkaliphilus metalliredigens (strain QYMF): ung (A6TVW5)
- Alkaliphilus oremlandii (strain OhILAs) (Clostridium oremlandii (strain OhILAs)): ung (A8MM35)
- Amoebophilus asiaticus (strain 5a2): ung (B3ERG6)
- Anoxybacillus flavithermus (strain DSM 21510 / WK1): ung (B7GMM1)
- Arabidopsis thaliana (Mouse-ear cress): UNG (Q9LIH6)
- Archaeoglobus fulgidus (strain ATCC 49558 / DSM 4304 / JCM 9628 / NBRC 100126 / VC-16): afung (O28007)
- Azobacteroides pseudotrichonymphae genomovar. CFP2: ung (B6YR15)
- Azotobacter vinelandii (strain DJ / ATCC BAA-1303): ung (C1DQR0)
- Bacillus anthracis: ung (Q81JQ4)
- Bacillus anthracis (strain A0248): ung (C3P2F8)
- Bacillus anthracis (strain CDC 684 / NRRL 3495): ung (C3LFS7)
- Bacillus cereus (strain 03BB102): ung (C1EQ68)
- Bacillus cereus (strain AH187): ung (B7HYF9)
- Bacillus cereus (strain AH820): ung (B7JHM3)
- Bacillus cereus (strain ATCC 10987 / NRS 248): ung (Q72X51)
- Bacillus cereus (strain ATCC 14579 / DSM 31 / CCUG 7414 / JCM 2152 / NBRC 15305 / NCIMB 9373 / NCTC 2599 / NRRL B-3711): ung (Q814M9)
- Bacillus cereus (strain B4264): ung (B7HG60)
- Bacillus cereus (strain G9842): ung (B7IRS8)
- Bacillus cereus (strain Q1): ung (B9IS32)
- Bacillus cereus (strain ZK / E33L): ung (Q630K2)
- Bacillus cytotoxicus (strain DSM 22905 / CIP 110041 / 391-98 / NVH 391-98): ung (A7GVE5)
- Bacillus licheniformis (strain ATCC 14580 / DSM 13 / JCM 2505 / CCUG 7422 / NBRC 12200 / NCIMB 9375 / NCTC 10341 / NRRL NRS-1264 / Gibson 46): ung (Q65DN9)
- Bacillus mycoides (strain KBAB4) (Bacillus weihenstephanensis): ung (A9VSJ0)
- Bacillus pumilus (strain SAFR-032): ung (A8FIM7)
- Bacillus subtilis (strain 168): ung (P39615)
- Bacillus thuringiensis (strain Al Hakam): ung (A0RLI1)
- Bacillus thuringiensis subsp. konkukian (strain 97-27): ung (Q6HAN7)
- Bacillus velezensis (strain DSM 23117 / BGSC 10A6 / LMG 26770 / FZB42) (Bacillus amyloliquefaciens subsp. plantarum): ung (A7ZA24)
- Bacteroides fragilis (strain ATCC 25285 / DSM 2151 / CCUG 4856 / JCM 11019 / LMG 10263 / NCTC 9343 / Onslow / VPI 2553 / EN-2): ung1 (Q5LA67), ung2 (Q5L9D9)
- Bacteroides fragilis (strain YCH46): ung1 (Q64QI5), ung2 (Q64PM3)
- Bacteroides thetaiotaomicron (strain ATCC 29148 / DSM 2079 / JCM 5827 / CCUG 10774 / NCTC 10582 / VPI-5482 / E50): ung (Q8A5V6)
- Bifidobacterium longum (strain NCC 2705): ung (Q8G3E9)
- Blochmanniella floridana: ung (Q7VRQ7)
- Bordetella avium (strain 197N): ung (Q2L0Y2)
- Bordetella bronchiseptica (strain ATCC BAA-588 / NCTC 13252 / RB50) (Alcaligenes bronchisepticus): ung (Q7WQW5)
- Bordetella parapertussis (strain 12822 / ATCC BAA-587 / NCTC 13253): ung (Q7W1Y7)
- Bordetella pertussis (strain Tohama I / ATCC BAA-589 / NCTC 13251): ung (Q7VUM8)
- Bordetella petrii (strain ATCC BAA-461 / DSM 12804 / CCUG 43448 / CIP 107267 / Se-1111R): ung (A9IGW1)
- Borrelia duttonii (strain Ly): ung (B5RKV2)
- Borrelia garinii subsp. bavariensis (strain ATCC BAA-2496 / DSM 23469 / PBi) (Borreliella bavariensis): ung (Q662W1)
- Borrelia hermsii (strain HS1 / DAH): ung (B2S1N8)
- Borrelia recurrentis (strain A1): ung (B5RQN2)
- Borrelia turicatae (strain 91E135): ung (A1QYK3)
- Borreliella afzelii (strain PKo) (Borrelia afzelii): ung (Q0SPB2)
- Borreliella burgdorferi (strain ATCC 35210 / DSM 4680 / CIP 102532 / B31) (Borrelia burgdorferi): ung (O51082)
- Borreliella burgdorferi (strain ZS7) (Borrelia burgdorferi): ung (B7J0Y9)
- Bovine herpesvirus 1.1 (strain Cooper) (BoHV-1) (Infectious bovine rhinotracheitis virus): UL2 (P53764)
- Brevibacillus brevis (strain 47 / JCM 6285 / NBRC 100599): ung (C0Z887)
- Buchnera aphidicola subsp. Acyrthosiphon pisum (strain APS) (Acyrthosiphon pisum symbiotic bacterium): ung (P57280)
- Buchnera aphidicola subsp. Acyrthosiphon pisum (strain Tuc7): ung (B8D787)
- Buchnera aphidicola subsp. Baizongia pistaciae (strain Bp): ung (P59465)
- Buchnera aphidicola subsp. Cinara cedri (strain Cc): ung (Q057V4)
- Caenorhabditis elegans: ung-1 (Q9U221)
- Campylobacter concisus (strain 13826): ung (A7ZAZ4)
- Campylobacter curvus (strain 525.92): ung (A7GVX1)
- Campylobacter fetus subsp. fetus (strain 82-40): ung (A0RM89)
- Campylobacter hominis (strain ATCC BAA-381 / DSM 21671 / CCUG 45161 / LMG 19568 / NCTC 13146 / CH001A): ung (A7I0A8)
- Campylobacter jejuni (strain RM1221): ung (Q5HX80)
- Campylobacter jejuni subsp. doylei (strain ATCC BAA-1458 / RM4099 / 269.97): ung (A7H1G3)
- Campylobacter jejuni subsp. jejuni serotype O:2 (strain ATCC 700819 / NCTC 11168): ung (Q9PJ40)
- Campylobacter jejuni subsp. jejuni serotype O:23/36 (strain 81-176): ung (A1VXG9)
- Campylobacter jejuni subsp. jejuni serotype O:6 (strain 81116 / NCTC 11828): ung (A8FJP1)
- Campylobacter lari (strain RM2100 / D67 / ATCC BAA-1060): ung (B9KEK7)
- Chlamydia abortus (strain DSM 27085 / S26/3) (Chlamydophila abortus): ung (Q5L4Q4)
- Chlamydia caviae (strain ATCC VR-813 / DSM 19441 / 03DC25 / GPIC) (Chlamydophila caviae): ung (Q821F7)
- Chlamydia felis (strain Fe/C-56) (Chlamydophila felis): ung (Q256I7)
- Chlamydia muridarum (strain MoPn / Nigg): ung (Q9PJD2)
- Chlamydia pneumoniae (Chlamydophila pneumoniae): ung (Q9Z7D3)
- Chlamydia trachomatis serovar A (strain ATCC VR-571B / DSM 19440 / HAR-13): ung (Q3KL88)
- Chlamydia trachomatis serovar D (strain ATCC VR-885 / DSM 19411 / UW-3/Cx): ung (O84613)
- Chlamydia trachomatis serovar L2 (strain ATCC VR-902B / DSM 19102 / 434/Bu): ung (B0B8I2)
- Chlamydia trachomatis serovar L2b (strain UCH-1/proctitis): ung (B0BA61)
- Christiangramia forsetii (strain DSM 17595 / CGMCC 1.15422 / KT0803) (Gramella forsetii): ung (A0M1V1)
- Chromobacterium violaceum (strain ATCC 12472 / DSM 30191 / JCM 1249 / CCUG 213 / NBRC 12614 / NCIMB 9131 / NCTC 9757 / MK): ung (Q7P1I1)
- Citrobacter koseri (strain ATCC BAA-895 / CDC 4225-83 / SGSC4696): ung (A8AD07)
- Clostridioides difficile (strain 630) (Peptoclostridium difficile): ung (Q182G9)
- Clostridium beijerinckii (strain ATCC 51743 / NCIMB 8052) (Clostridium acetobutylicum): ung (A6M317)
- Clostridium botulinum (strain Alaska E43 / Type E3): ung (B2V017)
- Clostridium botulinum (strain Eklund 17B / Type B): ung (B2TQZ9)
- Clostridium perfringens (strain 13 / Type A): ung (Q8XNR7)
- Clostridium perfringens (strain ATCC 13124 / DSM 756 / JCM 1290 / NCIMB 6125 / NCTC 8237 / Type A): ung (Q0TUH0)
- Clostridium perfringens (strain SM101 / Type A): ung (Q0SWB8)
- Corynebacterium efficiens (strain DSM 44549 / YS-314 / AJ 12310 / JCM 11189 / NBRC 100395): ung (Q8FPQ4)
- Corynebacterium glutamicum (strain ATCC 13032 / DSM 20300 / JCM 1318 / BCRC 11384 / CCUG 27702 / LMG 3730 / NBRC 12168 / NCIMB 10025 / NRRL B-2784 / 534): ung (Q8NQU9)
- Coxiella burnetii (strain CbuG_Q212) (Coxiella burnetii (strain Q212)): ung (B6J089)
- Coxiella burnetii (strain CbuK_Q154) (Coxiella burnetii (strain Q154)): ung (B6J738)
- Coxiella burnetii (strain Dugway 5J108-111): ung (A9KCD5)
- Coxiella burnetii (strain RSA 493 / Nine Mile phase I): ung (Q83CW4)
- Deinococcus deserti (strain DSM 17065 / CIP 109153 / LMG 22923 / VCD115): ung (C1CXS7)
- Deinococcus geothermalis (strain DSM 11300 / CIP 105573 / AG-3a): ung (Q1IWN1)
- Deinococcus radiodurans (strain ATCC 13939 / DSM 20539 / JCM 16871 / CCUG 27074 / LMG 4051 / NBRC 15346 / NCIMB 9279 / VKM B-1422 / R1): ung (Q9RWH9)
- Desulfitobacterium hafniense (strain DSM 10664 / DCB-2): ung (B8FSV8)
- Desulfitobacterium hafniense (strain Y51): ung (Q24YA3)
- Dichelobacter nodosus (strain VCS1703A): ung (A5EVB8)
- Dictyostelium discoideum (Social amoeba): uglA (P53766)
- Enterobacter sp. (strain 638): ung (A4WDE9)
- Enterococcus faecalis (strain ATCC 700802 / V583): ung (Q836Z5)
- Epstein-Barr virus (strain B95-8) (HHV-4) (Human herpesvirus 4): UNG (P12888)
- Equine herpesvirus 1 (strain Ab4p) (EHV-1) (Equine abortion virus): 61 (P28866)
- Equine herpesvirus 1 (strain V592) (EHV-1) (Equine abortion virus): 61 (P69859)
- Equine herpesvirus 2 (strain 86/87) (EHV-2): 46 (P53765)
- Erwinia tasmaniensis (strain DSM 17950 / CFBP 7177 / CIP 109463 / NCPPB 4357 / Et1/99): ung (B2VEC7)
- Escherichia coli (strain 55989 / EAEC): ung (B7LDH3)
- Escherichia coli (strain ATCC 8739 / DSM 1576 / NBRC 3972 / NCIMB 8545 / WDCM 00012 / Crooks): ung (B1IVP7)
- Escherichia coli (strain K12 / DH10B): ung (B1XBQ7)
- Escherichia coli (strain K12 / MC4100 / BW2952): ung (C4ZYK3)
- Escherichia coli (strain K12): lhr (P30015), ung (P12295)
- Escherichia coli (strain SE11): ung (B6I5F5)
- Escherichia coli (strain SMS-3-5 / SECEC): ung (B1LP93)
- Escherichia coli (strain UTI89 / UPEC): ung (Q1R8F2)
- Escherichia coli O127:H6 (strain E2348/69 / EPEC): ung (B7UH19)
- Escherichia coli O139:H28 (strain E24377A / ETEC): ung (A7ZQ25)
- Escherichia coli O157:H7: ung (Q8X444)
- Escherichia coli O157:H7 (strain EC4115 / EHEC): ung (B5Z154)
- Escherichia coli O17:K52:H18 (strain UMN026 / ExPEC): ung (B7N6H1)
- Escherichia coli O1:K1 / APEC: ung (A1AEB0)
- Escherichia coli O45:K1 (strain S88 / ExPEC): ung (B7MIR5)
- Escherichia coli O6:H1 (strain CFT073 / ATCC 700928 / UPEC): ung (Q8FF08)
- Escherichia coli O6:K15:H31 (strain 536 / UPEC): ung (Q0TEQ8)
- Escherichia coli O7:K1 (strain IAI39 / ExPEC): ung (B7NRN6)
- Escherichia coli O8 (strain IAI1): ung (B7M8J5)
- Escherichia coli O81 (strain ED1a): ung (B7MYL3)
- Escherichia coli O9:H4 (strain HS): ung (A8A392)
- Escherichia fergusonii (strain ATCC 35469 / DSM 13698 / CCUG 18766 / IAM 14443 / JCM 21226 / LMG 7866 / NBRC 102419 / NCTC 12128 / CDC 0568-73): ung (B7LUY5)
- Exiguobacterium artemiae (strain DSM 17290 / CCUG 55495 / CIP 109462 / JCM 13490 / 255-15) (Exiguobacterium sibiricum): ung (B1YFL0)
- Flavobacterium johnsoniae (strain ATCC 17061 / DSM 2064 / JCM 8514 / BCRC 14874 / CCUG 350202 / NBRC 14942 / NCIMB 11054 / UW101) (Cytophaga johnsonae): ung (A5FFT1)
- Fowlpox virus (strain NVSL) (FPV): UNG (P21968)
- Francisella philomiragia subsp. philomiragia (strain ATCC 25017 / CCUG 19701 / FSC 153 / O#319-036): ung (B0TXF5)
- Francisella tularensis subsp. holarctica (strain FTNF002-00 / FTA): ung (A7NAN4)
- Francisella tularensis subsp. holarctica (strain LVS): ung (Q2A4Q4)
- Francisella tularensis subsp. holarctica (strain OSU18): ung (Q0BN28)
- Francisella tularensis subsp. mediasiatica (strain FSC147): ung (B2SFW5)
- Francisella tularensis subsp. novicida (strain ATCC 15482 / CCUG 33449 / U112): ung (A0Q7Y8)
- Francisella tularensis subsp. tularensis (strain FSC 198): ung (Q14G45)
- Francisella tularensis subsp. tularensis (strain SCHU S4 / Schu 4): ung (Q5NEP2)
- Francisella tularensis subsp. tularensis (strain WY96-3418): ung (A4IWI7)
- Fusobacterium nucleatum subsp. nucleatum (strain ATCC 25586 / DSM 15643 / BCRC 10681 / CIP 101130 / JCM 8532 / KCTC 2640 / LMG 13131 / VPI 4355): ung (Q8R634)
- Gallid herpesvirus 2 (strain Chicken/Md5/ATCC VR-987) (GaHV-2) (Marek's disease herpesvirus type 1): MDV014 (Q9E6R2)
- Geobacillus kaustophilus (strain HTA426): ung (Q5KUD0)
- Geobacillus sp. (strain WCH70): ung (C5D9T3)
- Geobacillus thermodenitrificans (strain NG80-2): ung (A4ITQ2)
- Glaesserella parasuis serovar 5 (strain SH0165) (Haemophilus parasuis): ung (B8F6C3)
- Haemophilus ducreyi (strain 35000HP / ATCC 700724): ung (Q7VMC0)
- Haemophilus influenzae (strain 86-028NP): ung (Q4QPM6)
- Haemophilus influenzae (strain ATCC 51907 / DSM 11121 / KW20 / Rd): ung (P43731)
- Haemophilus influenzae (strain PittEE): ung (A5UBC0)
- Halalkalibacterium halodurans (strain ATCC BAA-125 / DSM 18197 / FERM 7344 / JCM 9153 / C-125) (Bacillus halodurans): ung (Q9K682)
- Helicobacter acinonychis (strain Sheeba): ung (Q17Z05)
- Helicobacter hepaticus (strain ATCC 51449 / 3B1): ung (Q7VGS1)
- Helicobacter pylori (strain ATCC 700392 / 26695) (Campylobacter pylori): ung (P56397)
- Helicobacter pylori (strain DSM 105292 / G27): ung (B5Z8Z4)
- Helicobacter pylori (strain HPAG1): ung (Q1CRR1)
- Helicobacter pylori (strain J99 / ATCC 700824) (Campylobacter pylori J99): ung (Q9ZJN9)
- Helicobacter pylori (strain P12): ung (B6JNI4)
- Helicobacter pylori (strain Shi470): ung (B2UVB0)
- Histophilus somni (strain 129Pt) (Haemophilus somnus): ung (Q0I271)
- Histophilus somni (strain 2336) (Haemophilus somnus): ung (B0UWA7)
- Homo sapiens (Human): UNG (P13051)
- Human cytomegalovirus (strain AD169) (HHV-5) (Human herpesvirus 5): UL114 (P16769)
- Human cytomegalovirus (strain Merlin) (HHV-5) (Human herpesvirus 5): UL114 (F5HI85)
- Human herpesvirus 1 (strain 17) (HHV-1) (Human herpes simplex virus 1): UL2 (P10186)
- Human herpesvirus 2 (strain 333) (HHV-2) (Human herpes simplex virus 2): UL2 (P13158)
- Human herpesvirus 2 (strain HG52) (HHV-2) (Human herpes simplex virus 2): UL2 (P28275)
- Human herpesvirus 6A (strain Uganda-1102) (HHV-6 variant A) (Human B lymphotropic virus): U81 (P52345)
- Human herpesvirus 6B (strain Z29) (HHV-6 variant B) (Human B lymphotropic virus): U81 (P52447)
- Human herpesvirus 7 (strain JI) (HHV-7) (Human T lymphotropic virus): U81 (P50639)
- Human herpesvirus 8 type P (isolate GK18) (HHV-8) (Kaposi's sarcoma-associated herpesvirus): ORF46 (F5HFA1)
- Idiomarina loihiensis (strain ATCC BAA-735 / DSM 15497 / L2-TR): ung (Q5R080)
- Klebsiella pneumoniae subsp. pneumoniae (strain ATCC 700721 / MGH 78578): ung (A6TCJ2)
- Klebsiella variicola (strain 342) (Klebsiella pneumoniae): ung (B5XNF8)
- Lachnoclostridium phytofermentans (strain ATCC 700394 / DSM 18823 / ISDg) (Clostridium phytofermentans): ung (A9KP29)
- Lacticaseibacillus casei (strain BL23) (Lactobacillus casei): ung (B3WCZ5)
- Lacticaseibacillus paracasei (strain ATCC 334 / BCRC 17002 / CCUG 31169 / CIP 107868 / KCTC 3260 / NRRL B-441) (Lactobacillus paracasei): ung (Q03AI1)
- Lactiplantibacillus plantarum (strain ATCC BAA-793 / NCIMB 8826 / WCFS1) (Lactobacillus plantarum): ung (Q88YG1)
- Lactobacillus acidophilus (strain ATCC 700396 / NCK56 / N2 / NCFM): ung (Q5FL46)
- Lactobacillus delbrueckii subsp. bulgaricus (strain ATCC 11842 / DSM 20081 / BCRC 10696 / JCM 1002 / NBRC 13953 / NCIMB 11778 / NCTC 12712 / WDCM 00102 / Lb 14): ung (Q1GB22)
- Lactobacillus delbrueckii subsp. bulgaricus (strain ATCC BAA-365 / Lb-18): ung (Q04BG7)
- Lactobacillus helveticus (strain DPC 4571): ung (A8YUE7)
- Lactobacillus johnsonii (strain CNCM I-12250 / La1 / NCC 533): ung (Q74K70)
- Lactococcus lactis subsp. cremoris (strain MG1363): ung (A2RHW2)
- Lactococcus lactis subsp. cremoris (strain SK11): ung (Q032L5)
- Lactococcus lactis subsp. lactis (strain IL1403) (Streptococcus lactis): ung (Q9CIX2)
- Latilactobacillus sakei subsp. sakei (strain 23K) (Lactobacillus sakei subsp. sakei): ung (Q38VY5)
- Leuconostoc citreum (strain KM20): ung (B1MXY4)
- Leuconostoc mesenteroides subsp. mesenteroides (strain ATCC 8293 / DSM 20343 / BCRC 11652 / CCM 1803 / JCM 6124 / NCDO 523 / NBRC 100496 / NCIMB 8023 / NCTC 12954 / NRRL B-1118 / 37Y): ung (Q03W63)
- Levilactobacillus brevis (strain ATCC 367 / BCRC 12310 / CIP 105137 / JCM 1170 / LMG 11437 / NCIMB 947 / NCTC 947) (Lactobacillus brevis): ung (Q03SK6)
- Limosilactobacillus fermentum (strain NBRC 3956 / LMG 18251) (Lactobacillus fermentum): ung (B2GAM7)
- Limosilactobacillus reuteri (strain DSM 20016) (Lactobacillus reuteri): ung (A5VIJ2)
- Limosilactobacillus reuteri subsp. reuteri (strain JCM 1112) (Lactobacillus reuteri): ung (B2G626)
- Listeria innocua serovar 6a (strain ATCC BAA-680 / CLIP 11262): ung1 (Q92EQ0), ung2 (Q92CI1)
- Listeria monocytogenes serotype 4b (strain F2365): ung1 (Q723S4), ung2 (Q720K2)
- Listeria monocytogenes serovar 1/2a (strain ATCC BAA-679 / EGD-e): ung1 (Q8Y9X7), ung2 (Q8Y7P6)
- Lysinibacillus sphaericus (strain C3-41): ung (B1I012)
- Macrococcoides caseolyticum (strain JCSC5402) (Macrococcus caseolyticus): ung (B9E8N2)
- Mannheimia succiniciproducens (strain KCTC 0769BP / MBEL55E): ung (Q65VN0)
- Mesomycoplasma hyopneumoniae (strain 7448) (Mycoplasma hyopneumoniae): ung (Q4A8N4)
- Monkeypox virus (MPXV): OPG116 (M1LL92)
- Mus musculus (Mouse): Ung (P97931)
- Mycobacterium avium (strain 104): ung (A0QJA9)
- Mycobacterium bovis (strain ATCC BAA-935 / AF2122/97): ung (P67072)
- Mycobacterium bovis (strain BCG / Pasteur 1173P2): ung (A1KMX0)
- Mycobacterium bovis (strain BCG / Tokyo 172 / ATCC 35737 / TMC 1019): ung (C1AG91)
- Mycobacterium leprae (strain Br4923): ung (B8ZS02)
- Mycobacterium leprae (strain TN): ung (Q9CBS3)
- Mycobacterium marinum (strain ATCC BAA-535 / M): ung (B2HIJ2)
- Mycobacterium sp. (strain JLS): ung (A3PXS4)
- Mycobacterium sp. (strain KMS): ung (A1UEC0)
- Mycobacterium sp. (strain MCS): ung (Q1BAP2)
- Mycobacterium tuberculosis (strain ATCC 25177 / H37Ra): ung (A5U6Y7)
- Mycobacterium tuberculosis (strain ATCC 25618 / H37Rv): ung (P9WFQ9)
- Mycobacterium tuberculosis (strain CDC 1551 / Oshkosh): ung (P9WFQ8)
- Mycobacterium ulcerans (strain Agy99): ung (A0PQ07)
- Mycobacteroides abscessus (strain ATCC 19977 / DSM 44196 / CCUG 20993 / CIP 104536 / JCM 13569 / NCTC 13031 / TMC 1543 / L948) (Mycobacterium abscessus): ung (B1MDP0)
- Mycolicibacterium gilvum (strain PYR-GCK) (Mycobacterium gilvum (strain PYR-GCK)): ung (A4TE31)
- Mycolicibacterium paratuberculosis (strain ATCC BAA-968 / K-10) (Mycobacterium paratuberculosis): ung (Q73VJ7)
- Mycolicibacterium smegmatis (strain ATCC 700084 / mc(2)155) (Mycobacterium smegmatis): lhr (A0QT91), ung (A0QV01)
- Mycolicibacterium vanbaalenii (strain DSM 7251 / JCM 13017 / BCRC 16820 / KCTC 9966 / NRRL B-24157 / PYR-1) (Mycobacterium vanbaalenii): ung (A1T717)
- Mycoplasmoides genitalium (strain ATCC 33530 / DSM 19775 / NCTC 10195 / G37) (Mycoplasma genitalium): ung (P47343)
- Mycoplasmoides pneumoniae (strain ATCC 29342 / M129 / Subtype 1) (Mycoplasma pneumoniae): ung (P75536)
- Mycoplasmopsis pulmonis (strain UAB CTIP) (Mycoplasma pulmonis): ung (Q98PV4)
- Neisseria gonorrhoeae (strain ATCC 700825 / FA 1090): ung (Q5F8I7)
- Neisseria gonorrhoeae (strain NCCP11945): ung (B4RLL6)
- Neisseria meningitidis serogroup A / serotype 4A (strain DSM 15465 / Z2491): ung (Q9JUC4)
- Neisseria meningitidis serogroup B (strain ATCC BAA-335 / MC58): ung (Q9JZA1)
- Neisseria meningitidis serogroup C (strain 053442): ung (A9LZA2)
- Neisseria meningitidis serogroup C / serotype 2a (strain ATCC 700532 / DSM 15464 / FAM18): ung (A1KU26)
- Nocardia farcinica (strain IFM 10152): ung (Q5YRZ2)
- Nocardioides sp. (strain ATCC BAA-499 / JS614): ung (A1SNW4)
- Oceanobacillus iheyensis (strain DSM 14371 / CIP 107618 / JCM 11309 / KCTC 3954 / HTE831): ung (Q8EPH6)
- Oleidesulfovibrio alaskensis (strain ATCC BAA-1058 / DSM 17464 / G20) (Desulfovibrio alaskensis): ung (Q315T1)
- Parafrankia sp. (strain EAN1pec): ung (A8LD98)
- Pasteurella multocida (strain Pm70): ung (P57807)
- Pectobacterium atrosepticum (strain SCRI 1043 / ATCC BAA-672) (Erwinia carotovora subsp. atroseptica): ung (Q6D208)
- Pectobacterium carotovorum subsp. carotovorum (strain PC1): ung (C6DC11)
- Pediococcus pentosaceus (strain ATCC 25745 / CCUG 21536 / LMG 10740 / 183-1w): ung (Q03GV8)
- Phocaeicola vulgatus (strain ATCC 8482 / DSM 1447 / JCM 5826 / CCUG 4940 / NBRC 14291 / NCTC 11154) (Bacteroides vulgatus): ung (A6L7T5)
- Photorhabdus laumondii subsp. laumondii (strain DSM 15139 / CIP 105565 / TT01) (Photorhabdus luminescens subsp. laumondii): ung (Q7N1U8)
- Porphyromonas gingivalis (strain ATCC 33277 / DSM 20709 / CIP 103683 / JCM 12257 / NCTC 11834 / 2561): ung (B2RHL6)
- Porphyromonas gingivalis (strain ATCC BAA-308 / W83): ung (Q7MXF6)
- Proteus mirabilis (strain HI4320): ung (B4F058)
- Pseudoalteromonas translucida (strain TAC 125): ung (Q3IG47)
- Pseudomonas aeruginosa (strain ATCC 15692 / DSM 22644 / CIP 104116 / JCM 14847 / LMG 12228 / 1C / PRS 101 / PAO1): ung (Q9I5H9)
- Pseudomonas aeruginosa (strain LESB58): ung (B7UYZ2)
- Pseudomonas aeruginosa (strain UCBPP-PA14): ung (Q02HQ1)
- Pseudomonas entomophila (strain DSM 28517 / CCUG 61470 / CECT 7985 / L48): ung (Q1I5T6)
- Pseudomonas fluorescens (strain ATCC BAA-477 / NRRL B-23932 / Pf-5): ung (Q4KGS0)
- Pseudomonas fluorescens (strain Pf0-1): ung (Q3KGL4)
- Pseudomonas fluorescens (strain SBW25): ung (C3KDS6)
- Pseudomonas paraeruginosa (strain DSM 24068 / PA7) (Pseudomonas aeruginosa (strain PA7)): ung (A6VAM7)
- Pseudomonas putida (strain ATCC 47054 / DSM 6125 / CFBP 8728 / NCIMB 11950 / KT2440): ung (Q88N05)
- Pseudomonas putida (strain ATCC 700007 / DSM 6899 / JCM 31910 / BCRC 17059 / LMG 24140 / F1): ung (A5W8H2)
- Pseudomonas putida (strain GB-1): ung (B0KV50)
- Pseudomonas putida (strain W619): ung (B1J4J3)
- Pseudomonas savastanoi pv. phaseolicola (strain 1448A / Race 6) (Pseudomonas syringae pv. phaseolicola (strain 1448A / Race 6)): ung (Q48ET5)
- Pseudomonas syringae pv. syringae (strain B728a): ung (Q4ZPC2)
- Pseudomonas syringae pv. tomato (strain ATCC BAA-871 / DC3000): ung (Q87XE2)
- Psittacid herpesvirus 1 (isolate Amazon parrot/-/97-0001/1997) (PsHV-1) (Pacheco's disease virus): UL2 (Q6UDG6)
- Psychromonas ingrahamii (strain DSM 17664 / CCUG 51855 / 37): ung (A1SUE5)
- Pyrobaculum aerophilum (strain ATCC 51768 / DSM 7523 / JCM 9630 / CIP 104966 / NBRC 100827 / IM2): paudg (Q8ZYS2)
- Rabbit fibroma virus (strain Kasza) (RFV) (Shope fibroma virus (strain Kasza)): UNG (P32941)
- Ralstonia nicotianae (strain ATCC BAA-1114 / GMI1000) (Ralstonia solanacearum): ung (Q8XVE4)
- Ralstonia pickettii (strain 12J): ung (B2UDL1)
- Rhizobium meliloti (strain 1021) (Ensifer meliloti) (Sinorhizobium meliloti): ung (Q92LU5)
- Ruegeria sp. (strain TM1040) (Silicibacter sp.): ung (Q1GHJ4)
- Saccharolobus solfataricus (strain ATCC 35092 / DSM 1617 / JCM 11322 / P2) (Sulfolobus solfataricus): udg1 (Q97WF1)
- Saccharomyces cerevisiae (strain ATCC 204508 / S288c) (Baker's yeast): UNG1 (P12887)
- Saimiriine herpesvirus 2 (strain 11) (SaHV-2) (Herpesvirus saimiri): 46 (Q01019)
- Salmonella agona (strain SL483): ung (B5F228)
- Salmonella arizonae (strain ATCC BAA-731 / CDC346-86 / RSK2980): ung (A9MGV9)
- Salmonella choleraesuis (strain SC-B67): ung (Q57L54)
- Salmonella dublin (strain CT_02021853): ung (B5FRD9)
- Salmonella enteritidis PT4 (strain P125109): ung (B5QTW1)
- Salmonella gallinarum (strain 287/91 / NCTC 13346): ung (B5RD62)
- Salmonella heidelberg (strain SL476): ung (B4TE28)
- Salmonella newport (strain SL254): ung (B4T290)
- Salmonella paratyphi A (strain AKU_12601): ung (B5BAR7)
- Salmonella paratyphi A (strain ATCC 9150 / SARB42): ung (Q5PLH8)
- Salmonella paratyphi B (strain ATCC BAA-1250 / SPB7): ung (A9N0W3)
- Salmonella paratyphi C (strain RKS4594): ung (C0PVZ2)
- Salmonella schwarzengrund (strain CVM19633): ung (B4TS29)
- Salmonella typhi: ung (P67074)
- Salmonella typhimurium (strain LT2 / SGSC1412 / ATCC 700720): ung (P67073)
- Schizosaccharomyces pombe (strain 972 / ATCC 24843) (Fission yeast): ung1 (O74834)
- Serratia proteamaculans (strain 568): ung (A8GI39)
- Shewanella frigidimarina (strain NCIMB 400): ung (Q07YI6)
- Shewanella oneidensis (strain ATCC 700550 / JCM 31522 / CIP 106686 / LMG 19005 / NCIMB 14063 / MR-1): ung (Q8EB78)
- Shigella boydii serotype 18 (strain CDC 3083-94 / BS512): ung (B2TYK1)
- Shigella boydii serotype 4 (strain Sb227): ung (Q31XQ4)
- Shigella dysenteriae serotype 1 (strain Sd197): ung (Q32CT9)
- Shigella flexneri serotype 5b (strain 8401): ung (Q0T1S6)
- Shigella sonnei (strain Ss046): ung (Q3YYT5)
- Shouchella clausii (strain KSM-K16) (Alkalihalobacillus clausii): ung (Q5WAZ9)
- Sinorhizobium medicae (strain WSM419) (Ensifer medicae): ung (A6UDC0)
- Sinorhizobium sp: ung (P29950)
- Sodalis glossinidius (strain morsitans): ung (Q2NS03)
- Staphylococcus aureus (strain COL): ung (Q5HI95)
- Staphylococcus aureus (strain JH1): ung (A6TZ58)
- Staphylococcus aureus (strain JH9): ung (A5IQD5)
- Staphylococcus aureus (strain MRSA252): ung (Q6GJ88)
- Staphylococcus aureus (strain MSSA476): ung (Q6GBQ6)
- Staphylococcus aureus (strain MW2): ung (P67077)
- Staphylococcus aureus (strain Mu3 / ATCC 700698): ung (A7WZ22)
- Staphylococcus aureus (strain Mu50 / ATCC 700699): ung (P67075)
- Staphylococcus aureus (strain N315): ung (P67076)
- Staphylococcus aureus (strain NCTC 8325 / PS 47): ung (Q2G0J7)
- Staphylococcus aureus (strain Newman): ung (A6QEN4)
- Staphylococcus aureus (strain USA300 / TCH1516): ung (A8YZS8)
- Staphylococcus aureus (strain USA300): ung (Q2FJ62)
- Staphylococcus aureus (strain bovine RF122 / ET3-1): ung (Q2YS83)
- Staphylococcus carnosus (strain TM300): ung (B9DKT3)
- Staphylococcus epidermidis (strain ATCC 12228 / FDA PCI 1200): ung (Q8CQ65)
- Staphylococcus epidermidis (strain ATCC 35984 / DSM 28319 / BCRC 17069 / CCUG 31568 / BM 3577 / RP62A): ung (Q5HRG5)
- Staphylococcus haemolyticus (strain JCSC1435): ung (Q4L3Q7)
- Staphylococcus saprophyticus subsp. saprophyticus (strain ATCC 15305 / DSM 20229 / NCIMB 8711 / NCTC 7292 / S-41): ung (Q49VD1)
- Streptococcus agalactiae serotype III (strain NEM316): ung (P0A4P3)
- Streptococcus agalactiae serotype Ia (strain ATCC 27591 / A909 / CDC SS700): ung (P0A4P5)
- Streptococcus agalactiae serotype V (strain ATCC BAA-611 / 2603 V/R): ung (P0A4P4)
- Streptococcus equi subsp. equi (strain 4047): ung (C0M7J9)
- Streptococcus equi subsp. zooepidemicus (strain H70): ung (C0ME57)
- Streptococcus equi subsp. zooepidemicus (strain MGCS10565): ung (B4U3D4)
- Streptococcus gordonii (strain Challis / ATCC 35105 / BCRC 15272 / CH1 / DL1 / V288): ung (A8AXM4)
- Streptococcus mutans serotype c (strain ATCC 700610 / UA159): ung (Q8DTV8)
- Streptococcus pneumoniae (strain ATCC 700669 / Spain 23F-1): ung (B8ZQ48)
- Streptococcus pneumoniae (strain ATCC BAA-255 / R6): ung (Q8DPQ4)
- Streptococcus pneumoniae (strain Hungary19A-6): ung (B1IBW9)
- Streptococcus pneumoniae (strain JJA): ung (C1CED4)
- Streptococcus pneumoniae (strain P1031): ung (C1CKR8)
- Streptococcus pneumoniae (strain Taiwan19F-14): ung (C1CRP5)
- Streptococcus pneumoniae serotype 19F (strain G54): ung (B5E4R3)
- Streptococcus pneumoniae serotype 2 (strain D39 / NCTC 7466): ung (Q04KE2)
- Streptococcus pneumoniae serotype 4 (strain ATCC BAA-334 / TIGR4): ung (P23379)
- Streptococcus pyogenes serotype M1: ung (Q9A072)
- Streptococcus pyogenes serotype M12 (strain MGAS2096): ung (Q1JC76)
- Streptococcus pyogenes serotype M12 (strain MGAS9429): ung (Q1JM60)
- Streptococcus pyogenes serotype M18 (strain MGAS8232): ung (Q8P1B6)
- Streptococcus pyogenes serotype M2 (strain MGAS10270): ung (Q1JHA5)
- Streptococcus pyogenes serotype M28 (strain MGAS6180): ung (Q48U05)
- Streptococcus pyogenes serotype M3 (strain ATCC BAA-595 / MGAS315): ung (P0DG74)
- Streptococcus pyogenes serotype M3 (strain SSI-1): ung (P0DG75)
- Streptococcus pyogenes serotype M4 (strain MGAS10750): ung (Q1J724)
- Streptococcus pyogenes serotype M49 (strain NZ131): ung (B5XL20)
- Streptococcus pyogenes serotype M5 (strain Manfredo): ung (A2RF00)
- Streptococcus pyogenes serotype M6 (strain ATCC BAA-946 / MGAS10394): ung (Q5XCK3)
- Streptococcus sanguinis (strain SK36): ung (A3CN85)
- Streptococcus suis (strain 05ZYH33): ung (A4VV30)
- Streptococcus suis (strain 98HAH33): ung (A4W1D5)
- Streptococcus thermophilus (strain ATCC BAA-491 / LMD-9): ung (Q03KM6)
- Streptococcus uberis (strain ATCC BAA-854 / 0140J): ung (B9DSB9)
- Streptomyces avermitilis (strain ATCC 31267 / DSM 46492 / JCM 5070 / NBRC 14893 / NCIMB 12804 / NRRL 8165 / MA-4680): ung1 (Q82MX6), ung2 (Q827B3)
- Streptomyces coelicolor (strain ATCC BAA-471 / A3(2) / M145): ung1 (Q9EX12), ung2 (Q9K3Z0)
- Suid herpesvirus 1 (strain Indiana-Funkhauser / Becker) (SuHV-1) (Pseudorabies virus (strain Indiana-Funkhauser / Becker)): UL2 (P52506)
- Suid herpesvirus 1 (strain Kaplan) (SuHV-1) (Pseudorabies virus (strain Kaplan)): UL2 (P52507)
- Sulfurimonas denitrificans (strain ATCC 33889 / DSM 1251) (Thiomicrospira denitrificans (strain ATCC 33889 / DSM 1251)): ung (Q30Q92)
- Sulfurisphaera tokodaii (strain DSM 16993 / JCM 10545 / NBRC 100140 / 7) (Sulfolobus tokodaii): STK_22380 (Q96YD0)
- Thermobifida fusca (strain YX): ung (Q47Q90)
- Thermotoga maritima (strain ATCC 43589 / DSM 3109 / JCM 10099 / NBRC 100826 / MSB8): tmung (Q9WYY1)
- Thermus thermophilus (strain ATCC 27634 / DSM 579 / HB8): udg (Q5SKC5)
- Tolumonas auensis (strain DSM 9187 / NBRC 110442 / TA 4): ung (C4LC44)
- Tropheryma whipplei (strain TW08/27) (Whipple's bacillus): ung (P67079)
- Tropheryma whipplei (strain Twist) (Whipple's bacillus): ung (P67078)
- Ureaplasma parvum serovar 3 (strain ATCC 27815 / 27 / NCTC 11736): ung (B1AJI8)
- Ureaplasma parvum serovar 3 (strain ATCC 700970): ung (Q9PPU2)
- Ureaplasma urealyticum serovar 10 (strain ATCC 33699 / Western): ung (B5ZC55)
- Vaccinia virus (strain Ankara) (VACV): OPG116 (Q91UM2)
- Vaccinia virus (strain Copenhagen) (VACV): OPG116 (P20536)
- Vaccinia virus (strain Western Reserve) (VACV) (Vaccinia virus (strain WR)): OPG116 (P04303)
- Varicella-zoster virus (strain Dumas) (HHV-3) (Human herpesvirus 3): ORF59 (P09307)
- Varicella-zoster virus (strain Oka vaccine) (HHV-3) (Human herpesvirus 3): ORF59 (Q9J3N2)
- Variola virus: OPG116 (P0DSP8)
- Variola virus (isolate Human/India/Ind3/1967) (VARV) (Smallpox virus): OPG116 (P0DSP7)
- Vibrio campbellii (strain ATCC BAA-1116): ung (A7MS85)
- Vibrio cholerae serotype O1 (strain ATCC 39315 / El Tor Inaba N16961): ung (Q9KPK8)
- Vibrio cholerae serotype O1 (strain ATCC 39541 / Classical Ogawa 395 / O395): ung (A5F5R5)
- Vibrio cholerae serotype O1 (strain M66-2): ung (C3LQD1)
- Vibrio parahaemolyticus serotype O3:K6 (strain RIMD 2210633): ung (Q87SC4)
- Vibrio vulnificus (strain CMCP6): ung (Q8DEP7)
- Vibrio vulnificus (strain YJ016): ung (Q7MNR0)
- Wolinella succinogenes (strain ATCC 29543 / DSM 1740 / CCUG 13145 / JCM 31913 / LMG 7466 / NCTC 11488 / FDC 602W) (Vibrio succinogenes): ung (Q7MA00)
- Xanthomonas campestris pv. campestris (strain 8004): ung (Q4UPY9)
- Xanthomonas campestris pv. campestris (strain ATCC 33913 / DSM 3586 / NCPPB 528 / LMG 568 / P 25): ung (Q8P4D7)
- Xanthomonas campestris pv. campestris (strain B100): ung (B0RWT2)
- Xanthomonas citri pv. citri (strain 306): ung (Q8PFZ6)
- Xanthomonas euvesicatoria pv. vesicatoria (strain 85-10) (Xanthomonas campestris pv. vesicatoria): ung (Q3BNI2)
- Xanthomonas oryzae pv. oryzae (strain KACC10331 / KXO85): ung (Q5GUS2)
- Xanthomonas oryzae pv. oryzae (strain MAFF 311018): ung (Q2NY21)
- Xanthomonas oryzae pv. oryzae (strain PXO99A): ung (B2SJF5)
- Xylella fastidiosa (strain 9a5c): ung (Q9PA28)
- Xylella fastidiosa (strain M12): ung (B0U620)
- Xylella fastidiosa (strain M23): ung (B2IAB2)
- Xylella fastidiosa (strain Temecula1 / ATCC 700964): ung (Q879Z0)
- Yersinia enterocolitica serotype O:8 / biotype 1B (strain NCTC 13174 / 8081): ung (A1JKI8)
- Yersinia pestis: ung (Q8ZD85)
- Yersinia pestis (strain Pestoides F): ung (A4TKZ2)
- Yersinia pestis bv. Antiqua (strain Angola): ung (A9R3Y6)
- Yersinia pestis bv. Antiqua (strain Antiqua): ung (Q1C570)
- Yersinia pestis bv. Antiqua (strain Nepal516): ung (Q1CKF8)
- Yersinia pseudotuberculosis serotype I (strain IP32953): ung (Q667T7)
- Yersinia pseudotuberculosis serotype IB (strain PB1/+): ung (B2KA63)
- Yersinia pseudotuberculosis serotype O:1b (strain IP 31758): ung (A7FFS4)
- Yersinia pseudotuberculosis serotype O:3 (strain YPIII): ung (B1JRB1)
